IRF3
Organism: Homo sapiens

Complexes listed under this subunit:
1. IRF3, TICAM1 [PDB; PDB:5jel]
2. IRF3 x2, MAVS x2 [PDB; PDB:5jek]
3. IRF3 x2, STING1 x3 [PDB; PDB:5jej]
4. IRF3-CBP complex: IRF3, CITED1 [CORUM; PMID 16154084]
5. IRF3-CBP complex: IRF3, CITED4, CITED1, CITED2 [Compleat; PMID 16154084]
6. IRF3 x2 [PDB; PDB:2o6g, PDB:1j2f, PDB:3qu6, PDB:3a77, PDB:1qwt, PDB:2pi0]